CTP biosynthesis via de novo pathway in Francisella tularensis subsp. mediasiatica (strain FSC147)

Class: Pyrimidine metabolism

Sub-pathway: CTP from UDP
Step 2 of 2: CTP synthase, gene pyrG (FTM_0296), UniProt B2SFK1, EC 6.3.4.2
  UTP + L-glutamine + ATP + H2O = CTP + L-glutamate + ADP + phosphate + 2 H(+) [RHEA:26426]
  L-glutamine + H2O = L-glutamate + NH4(+) [RHEA:15889]
  UTP + NH4(+) + ATP = CTP + ADP + phosphate + 2 H(+) [RHEA:16597]
  Regulation: Allosterically activated by GTP, when glutamine is the substrate; GTP has no effect on the reaction when ammonia is the substrate. The allosteric effector GTP functions by stabilizing the protein conformation that binds the tetrahedral intermediate(s) formed during glutamine hydrolysis. Inhibited by the product CTP, via allosteric rather than competitive inhibition.
  Evidence for the pathway: by sequence model
